# beta-D-glucose 1,6-phosphomutase
KEGG reaction R11310

Equation
beta-D-Glucose 1-phosphate <=> D-Glucose 6-phosphate

Compounds
* D-Glucose 6-phosphate (C00092, C6H13O9P)
* beta-D-Glucose 1-phosphate (C00663, C6H13O9P)

Substrate-product pairs
* D-Glucose 6-phosphate / beta-D-Glucose 1-phosphate (RC00408)

Pathways
* Starch and sucrose metabolism (map00500)

Enzymes
* beta-phosphoglucomutase (EC 5.4.2.6)

Orthologs
* beta-phosphoglucomutase (pgmB, K01838): E. coli ycjU
